Regulation of intestinal organoid formation by different growth factors
Gut bioengineering promotes gut repair and pharmaceutical research: a review. Jinjian Huang, et al. J Tissue Eng. 2019 Jan-Dec;10:2041731419839846. PMC6475831, F2

Regulation of intestinal organoid formation by different growth factors. (a) The biomolecule-signaling pathway-effect axis during construction of intestinal organoids. Arrows show activation of signaling pathway. Lines without arrowheads show inhibition of the signaling pathway. (b) Integration of several specific growth factors determines the differentiation direction of stem cells by regulating Wnt and Notch signaling pathways. For example, activation of Wnt and Notch signaling pathways causes self-renewal of stem cells. Inhibition of Wnt signaling pathway by IWP-2 leads to differentiation of enterocytes (VIL1+), while inhibition of Notch signaling pathway by DAPT leads to differentiation of other cell types such as goblet cells (MUC2+), enteroendocrine cells (CHGA+), and Paneth cells (DEFA5+) depending on the subsequent switch of Wnt signaling pathway. CHIR: CHIR99021; IL-2: interleukin-2; VPA: valproic acid.

Possible Homo sapiens genes, matched automatically to the figure's text: WNT3A, EGF, STAT3
